(3S,4R)-tetrahydrodaidzein (cpd47946) in ModelSEED biochemistry

formula C15H14O4, charge 0, mass 258.273; SMILES Oc1ccc([C@H]2COc3cc(O)ccc3[C@@H]2O)cc1; InChIKey YOSDNAMJVOLJKI-HIFRSBDPSA-N

MetaCyc CPD-24423

Consumed in:
- NADP + (3S,4R)-tetrahydrodaidzein <=> NADPH + H+ + (S)-4',7-dihydroxyisoflavanone (rxn59010)
- 2 (3S,4R)-tetrahydrodaidzein => H2O + Equol + (S)-4',7-dihydroxyisoflavanone (rxn59946)